LOX
Organism: Homo sapiens
Identifier: P28300
Protein name: Protein-lysine 6-oxidase

Regulation collected from pathway and interaction resources:
Signalling regulators without a cited paper, each inhibits LOX: IFNG [Wang]
Signalling regulators without a cited paper, each activates LOX: TGFB1 [Wang]
HIF1A (Hypoxia-inducible factor 1-alpha) induces transcription of LOX [DoRothEA-A, ExTRI, GEREDB, HTRIdb, PAZAR, TRRUST, DoRothEA confidence A; PMID 17685448, 18037992, 19828020, 20956321, 21239473]
EPAS1 (Endothelial PAS domain-containing protein 1) regulates transcription of LOX [PAZAR; PMID 20061373]
GATA3 (Trans-acting T-cell-specific transcription factor GATA-3) represses transcription of LOX [ExTRI, TRRUST, DoRothEA confidence D; PMID 21892208]
hsa-miR-29b targets the mRNA of LOX [miRTarBase; PMID 22745231, 23354167]
hsa-miR-200b-3p targets the mRNA of LOX [miRTarBase; PMID 23975428]
hsa-miR-29a-3p targets the mRNA of LOX [miRTarBase; PMID 22745231]
hsa-miR-29c targets the mRNA of LOX [miRTarBase; PMID 22745231]
hsa-miR-30a-5p targets the mRNA of LOX [miRTarBase; PMID 25488748]
hsa-miR-767-5p targets the mRNA of LOX [miRTarBase; PMID 22745231]
139266765 inhibits LOX [SIGNOR; PMID 31070916]
Binding partners, no direction known: ELN [HINT, HPRD, Lit-BM-17; PMID 12686141, 19570982, 6912069]; FBN1 [HINT, Lit-BM-17; PMID 19570982, 19755719]; FN1 [IntAct, Lit-BM-17; PMID 30082873, 15843371, 21690299]

Intercellular roles and location: ecm, ecm regulator, extracellular, intracellular, receptor, secreted